Caption: Figure 1. Biochemical pathway for polyamine anabolism and catabolism. ODC, a rate-limiting enzyme, converts L-ornithine into putrescine (Put), which can then be converted to spermidine (Spd) and spermine (Spm) by spermidine synthase and spermine synthase, respectively. Spermine or spermidine is metabolized by the enzyme SSAT to acetylspermine and acetylspermidine, respectively, which are then acted upon by APAO to form spermidine and putrescine. Spermine can be oxidized directly and specifically to spermidine by spermine oxidase, resulting in the generation of H2O2 and 3-aminopropanol.
Paper: Spermine oxidase, a polyamine catabolic enzyme that links Helicobacter pylori CagA and gastric cancer risk. Rupesh Chaturvedi, et al. Gut Microbes. 2012 Jan 1;3(1):48-56. PMC3337125, F1
Pathway figure: Spermine oxidase, a polyamine catabolic enzyme that links Helicobacter pylori CagA and gastric cancer risk
